One subsystem of Published model iRS1563, a genome-scale metabolic model of Zea mays: 35 reactions and 50 genes.
The model file names no subsystems; reactions are grouped by the subsystem or pathway that their identifiers have in BiGG, VMH, KEGG or MetaCyc, so a group may be only a fragment of its pathway.

1. Acetyl-CoA:carbon-dioxide ligase (ADP-forming)
   ATP + Acetyl-CoA + HCO3- => ADP + Orthophosphate + 2 H+ + Malonyl-CoA  (plastid)
   Genes: LOC100282573 [GRMZM2G152888]

2. Palmitate:CoA ligase (AMP-forming)
   ATP + CoA + Hexadecanoic acid <=> Diphosphate + AMP + H+ + Palmitoyl-CoA  (peroxisome)
   Genes: (AC197705.4_FG001 [AC197705_DOT_4_FG001] and AC197705.4_FG001 [AC197705_DOT_4_FG001]) or (AC197705.4_FG001 [AC197705_DOT_4_FG001] and LOC103634444 [GRMZM2G434792])

3. dodecanoyl-[acyl-carrier-protein]:malonyl-[acyl-carrier-protein] C-acyltransferase (decarboxylating)
   H+ + Malonyl-[acyl-carrier protein] + Dodecanoyl-[acyl-carrier protein] => CO2 + Acyl-carrier protein + 3-Oxotetradecanoyl-[acp]  (plastid)
   Genes: AC214350.3_FG007 [AC214350_DOT_3_FG007]

4. acetyl-CoA:[acyl-carrier-protein] S-acetyltransferase
   Acetyl-CoA + Acyl-carrier protein <=> CoA + Acetyl-[acyl-carrier protein]  (plastid)

5. Acyl-[acyl-carrier-protein]:malonyl-[acyl-carrier-protein] C-acyltransferase (decarboxylating)
   H+ + Malonyl-[acyl-carrier protein] + Acetyl-[acyl-carrier protein] => CO2 + Acyl-carrier protein + Acetoacetyl-[acp]  (plastid)
   Genes: LOC100285552 [GRMZM2G466281]

6. butyryl-[acyl-carrier protein]:malonyl-[acyl-carrier-protein] C-acyltransferase (decarboxylating)
   18 H+ + 4 Malonyl-[acyl-carrier protein] + 15 Butyryl-[acp] => 4 CO2 + 15 Acyl-carrier protein + 4 3-Oxohexanoyl-[acp]  (plastid)
   Genes: (IVR1 [GRMZM2G394450] and IVR1 [GRMZM2G394450]) or LOC541678 [GRMZM2G123633] or LOC541678 [GRMZM2G123633]

7. (3R)-3-Hydroxybutanoyl-[acyl-carrier-protein] hydro-lyase
   (R)-3-Hydroxyhexanoyl-[acp] <=> H2O + trans-Hex-2-enoyl-[acp]  (cytoplasm)
   Genes: LOC100191326 [GRMZM2G004590] or LOC100191326 [GRMZM2G004590]

8. (3R)-3-Hydroxybutanoyl-[acyl-carrier-protein] hydro-lyase
   (R)-3-Hydroxyhexanoyl-[acp] <=> H2O + trans-Hex-2-enoyl-[acp]  (plastid)
   Genes: LOC100191894 [GRMZM2G014376]

9. hexanoyl-[acyl-carrier protein]:malonyl-[acyl-carrier-protein] C-acyltransferase (decarboxylating)
   H+ + Malonyl-[acyl-carrier protein] + Hexanoyl-[acp] => CO2 + Acyl-carrier protein + 3-Oxooctanoyl-[acp]  (plastid)
   Genes: LOC100285328 [GRMZM2G154621] and LOC100216580 [GRMZM2G376074] and LOC103651156 [GRMZM2G071441] and LOC100193497 [GRMZM2G147667] and LOC103646933 [GRMZM2G451357] and LOC100384307 [GRMZM2G106222] and LOC103650275 [GRMZM2G164418] and LOC103637980 [GRMZM2G016323] and LOC100194291 [GRMZM2G072146] and LOC100304268 [GRMZM2G049568] and LOC100274352 [GRMZM2G113821] and GRMZM2G036186 and LOC103638427 [GRMZM2G009655] and LOC100284313 [GRMZM2G173119] and LOC103638897 [GRMZM2G447056]

10. Octanoyl-[acyl-carrier protein]:malonyl-[acyl-carrier-protein] C-acyltransferase (decarboxylating)
   H+ + Malonyl-[acyl-carrier protein] + Octanoyl-[acp] => CO2 + Acyl-carrier protein + 3-Oxodecanoyl-[acp]  (plastid)

11. Decanoyl-[acyl-carrier protein]:malonyl-[acyl-carrier-protein] C-acyltransferase (decarboxylating)
   H+ + Malonyl-[acyl-carrier protein] + Decanoyl-[acp] => CO2 + Acyl-carrier protein + 3-Oxododecanoyl-[acp]  (plastid)
   Genes: LOC100273311 [GRMZM2G094712] or LOC100273311 [GRMZM2G094712]

12. Tetradecanoyl-[acyl-carrier protein]:malonyl-[acyl-carrier-protein] C-acyltransferase (decarboxylating)
   H+ + Malonyl-[acyl-carrier protein] + Tetradecanoyl-[acp] => CO2 + Acyl-carrier protein + 3-Oxohexadecanoyl-[acp]  (plastid)

13. Hexadecanoyl-[acyl-carrier protein]:malonyl-CoA C-acyltransferase(decarboxylating, oxoacyl- and enoyl-reducing)
   NAD+ + Hexadecanoyl-[acp] <=> NADH + H+ + trans-Hexadec-2-enoyl-[acp]  (plastid)
   Genes: LOC100284739 [GRMZM2G322953]

14. fatty-acyl-ACP hydrolase
   H2O + Octanoyl-[acp] => H+ + Acyl-carrier protein + Octanoic acid  (cytoplasm)
   Genes: LOC541682 [GRMZM2G122810]

15. acetyl-CoA:[acyl-carrier-protein] S-acetyltransferase
   Acetyl-CoA + Acyl-carrier protein <=> CoA + Acetyl-[acyl-carrier protein]  (cytoplasm)
   Genes: LOC100194128 [GRMZM2G081682]

16. Malonyl-CoA:[acyl-carrier-protein] S-malonyltransferase
   Malonyl-CoA + Acyl-carrier protein => CoA + Malonyl-[acyl-carrier protein]  (cytoplasm)

17. dodecanoyl-[acyl-carrier-protein]:malonyl-[acyl-carrier-protein] C-acyltransferase (decarboxylating)
   H+ + Malonyl-[acyl-carrier protein] + Dodecanoyl-[acyl-carrier protein] => CO2 + Acyl-carrier protein + 3-Oxotetradecanoyl-[acp]  (cytoplasm)
   Genes: LOC103627785 [GRMZM2G069298] and LOC103627785 [GRMZM2G069298]

18. Oleoyl-[acyl-carrier protein] hydrolase
   H+ + Acyl-carrier protein + Hexadecanoic acid => H2O + Hexadecanoyl-[acp]  (cytoplasm)
   Genes: lox9 [GRMZM2G017616] or lox3 [GRMZM2G109130] or lox9 [GRMZM2G017616] or lox9 [GRMZM2G017616] or lox3 [GRMZM2G109130] or lox11 [GRMZM2G009479]

19. Hexadecanoyl-[acyl-carrier protein]:malonyl-CoA C-acyltransferase(decarboxylating, oxoacyl- and enoyl-reducing)
   NAD+ + Hexadecanoyl-[acp] <=> NADH + H+ + trans-Hexadec-2-enoyl-[acp]  (cytoplasm)
   Genes: LOC103647427 [GRMZM2G127717] or LOC100285548 [GRMZM2G443985] or LOC100285548 [GRMZM2G443985] or LOC100285548 [GRMZM2G443985] or LOC100192478 [GRMZM2G080375]

20. 3oxoacyl-acp synthase (c18:0)
   H+ + Malonyl-[acyl-carrier protein] + Hexadecanoyl-[acp] => CO2 + Acyl-carrier protein + 3-Oxostearoyl-[acp]  (cytoplasm)
   Genes: GRMZM2G110175 or GRMZM2G110175

21. Oleoyl-[acyl-carrier-protein] hydrolase
   H2O + Oleoyl-[acyl-carrier protein] <=> H+ + Acyl-carrier protein + (9Z)-Octadecenoic acid  (cytoplasm)
   Genes: LOC100127010 [GRMZM2G345717] or LOC100127010 [GRMZM2G345717]

22. 3oxoacyl-acp reductase (c18:0)
   NADPH + H+ + 3-Oxostearoyl-[acp] => NADP+ + 3-Hydroxyoctadecanoyl-[acp]  (cytoplasm)
   Genes: LOC542107 [GRMZM2G086845] or LOC100193286 [GRMZM2G072091] or (LOC542107 [GRMZM2G086845] and LOC100193286 [GRMZM2G072091] and LOC100193286 [GRMZM2G072091]) or LOC542107 [GRMZM2G086845] or LOC542108 [GRMZM2G051677] or LOC100170246 [GRMZM2G432801] or LOC100170246 [GRMZM2G432801] or LOC100170246 [GRMZM2G432801] or LOC100279587 [GRMZM2G171373]

23. 3hydroxyacyl-acp dehydratase (c18:0)
   3-Hydroxyoctadecanoyl-[acp] => H2O + (2E)-Octadecenoyl-[acp]  (cytoplasm)
   Genes: (IVR1 [GRMZM2G394450] and IVR1 [GRMZM2G394450]) or LOC541678 [GRMZM2G123633] or LOC541678 [GRMZM2G123633]

24. rxn07579
   NADH + H+ + (2E)-Octadecenoyl-[acp] <=> NAD+ + Octadecanoyl-[acyl-carrier protein]  (cytoplasm)
   Genes: LOC100282733 [GRMZM2G019437]

25. Acyl-[acyl-carrier-protein],hydrogen-donor:oxygen oxidoreductase
   Oxygen + Hydrogen-donor + Octadecanoyl-[acyl-carrier protein] <=> 2 H2O + Hydrogen-acceptor + Oleoyl-[acyl-carrier protein]  (cytoplasm)
   Genes: GRMZM2G061023

26. fatty-acyl-ACP hydrolase
   H2O + Octadecanoyl-[acyl-carrier protein] => H+ + Acyl-carrier protein + Octadecanoic acid  (cytoplasm)
   Genes: GRMZM2G090087

27. rxn12017
   Oxygen + Hydrogen-donor + Hexadecanoyl-[acp] => 2 H2O + Hydrogen-acceptor + Hexadecenoyl-[acyl-carrier protein]  (cytoplasm)
   Genes: LOC100384514 [GRMZM2G014069]

28. rxn11699
   H2O + Hexadecenoyl-[acyl-carrier protein] => H+ + Acyl-carrier protein + (9Z)-Hexadecenoic acid  (cytoplasm)
   Genes: GRMZM2G090087

29. butyryl-[acyl-carrier protein]:malonyl-[acyl-carrier-protein] C-acyltransferase (decarboxylating)
   18 H+ + 4 Malonyl-[acyl-carrier protein] + 15 Butyryl-[acp] => 4 CO2 + 15 Acyl-carrier protein + 4 3-Oxohexanoyl-[acp]  (cytoplasm)

30. hexanoyl-[acyl-carrier protein]:malonyl-[acyl-carrier-protein] C-acyltransferase (decarboxylating)
   H+ + Malonyl-[acyl-carrier protein] + Hexanoyl-[acp] => CO2 + Acyl-carrier protein + 3-Oxooctanoyl-[acp]  (cytoplasm)

31. Octanoyl-[acyl-carrier protein]:malonyl-[acyl-carrier-protein] C-acyltransferase (decarboxylating)
   H+ + Malonyl-[acyl-carrier protein] + Octanoyl-[acp] => CO2 + Acyl-carrier protein + 3-Oxodecanoyl-[acp]  (cytoplasm)
   Genes: LOC100285328 [GRMZM2G154621] and LOC100216580 [GRMZM2G376074] and LOC103651156 [GRMZM2G071441] and LOC100193497 [GRMZM2G147667] and LOC103646933 [GRMZM2G451357] and LOC100384307 [GRMZM2G106222] and LOC103650275 [GRMZM2G164418] and LOC103637980 [GRMZM2G016323] and LOC100194291 [GRMZM2G072146] and LOC100304268 [GRMZM2G049568] and LOC100274352 [GRMZM2G113821] and GRMZM2G036186 and LOC103638427 [GRMZM2G009655] and LOC100284313 [GRMZM2G173119] and LOC103638897 [GRMZM2G447056]

32. Decanoyl-[acyl-carrier protein]:malonyl-[acyl-carrier-protein] C-acyltransferase (decarboxylating)
   H+ + Malonyl-[acyl-carrier protein] + Decanoyl-[acp] => CO2 + Acyl-carrier protein + 3-Oxododecanoyl-[acp]  (cytoplasm)
   Genes: LOC100274212 [GRMZM2G173413]

33. Tetradecanoyl-[acyl-carrier protein]:malonyl-[acyl-carrier-protein] C-acyltransferase (decarboxylating)
   H+ + Malonyl-[acyl-carrier protein] + Tetradecanoyl-[acp] => CO2 + Acyl-carrier protein + 3-Oxohexadecanoyl-[acp]  (cytoplasm)
   Genes: LOC100280082 [GRMZM2G152179]

34. fatty-acyl-ACP hydrolase
   H2O + Decanoyl-[acp] => H+ + Acyl-carrier protein + Decanoic acid  (cytoplasm)
   Genes: LOC100502333 [GRMZM2G001297]

35. fatty-acyl-ACP hydrolase
   H2O + Tetradecanoyl-[acp] => H+ + Acyl-carrier protein + Tetradecanoic acid  (cytoplasm)
   Genes: LOC100193695 [GRMZM2G004382]

Subsystem: Fatty acid biosynthesis